progesterone-11-bovine serum albumin
Rattus norvegicus, Comparative Toxicogenomics Database, MeSH C068561

Interactions in context:
- Mifepristone inhibits the reaction [progesterone-11-bovine serum albumin inhibits the reaction [bisphenol A results in increased phosphorylation of PLN protein]] (PMID 28324061)
- progesterone-11-bovine serum albumin inhibits the reaction [bisphenol A results in increased phosphorylation of PLN protein] (PMID 28324061)

Effects on cell and tissue processes:
- Mifepristone inhibits the reaction [progesterone-11-bovine serum albumin inhibits the reaction [bisphenol A affects calcium ion homeostasis]], in Myocytes, Cardiac, Sarcoplasmic Reticulum (PMID 28324061)
- progesterone-11-bovine serum albumin inhibits the reaction [bisphenol A affects calcium ion homeostasis], in Myocytes, Cardiac, Sarcoplasmic Reticulum (PMID 28324061)
- Mifepristone inhibits the reaction [progesterone-11-bovine serum albumin inhibits the reaction [bisphenol A results in increased cardiac muscle cell contraction]], in Heart Ventricles, Myocytes, Cardiac (PMID 28324061)
- progesterone-11-bovine serum albumin inhibits the reaction [bisphenol A results in increased cardiac muscle cell contraction], in Heart Ventricles, Myocytes, Cardiac (PMID 28324061)
